One subsystem of OptFlux repository model iAC560, a genome-scale metabolic model of Leishmania major strain Friedlin: 11 reactions and 9 genes.

1. 5-Hydroxyindoleacetaldehyde:oxygen oxidoreductase, EC 1.2.1.3
   H2O + 5 Hydroxyindoleacetaldehyde + NAD+ -> 2 H + 5 Hydroxyindoleacetate + Nicotinamide adenine dinucleotide reduced  (mitochondria)
   Genes: LmjF25.1120

2. 5-Hydroxyindoleacetyl ligase, EC 6.3.2.1
   5 Hydroxyindoleacetate -> 5 Hydroxyindoleacetylglycine  (cytosol)
   Genes: LmjF29.0600

3. Indole-3-pyruvate carboxylase, EC 4.1.1.74
   H + Indolepyruvate <-> CO2 + Indole 3 acetaldehyde  (cytosol)
   Genes: LmjF34.3250

4. Formylkynurenine hydrolase, EC 3.7.1.3
   L Formylkynurenine + H2O -> L Alanine + Formylanthranilate  (cytosol)
   Genes: LmjF26.2240

5. kynureninase, EC 3.7.1.3
   H2O + L Kynurenine -> L Alanine + Anthranilate  (cytosol)
   Genes: LmjF26.2240

6. kynureninase, EC 3.7.1.3
   H2O + 3 Hydroxy L kynurenine -> 3 Hydroxyanthranilate + L Alanine  (cytosol)
   Genes: LmjF26.2240

7. 3-Hydroxyanthranilate O-methyltransferase, EC 2.1.1.1
   3 Hydroxyanthranilate + Methane -> 3 Methoxyanthranilate  (cytosol)
   Genes: LmjF23.1200 or LmjF12.1270

8. nitrilase, EC 3.5.5.1
   2 H2O + 3 Indoleacetonitrile -> Indole 3 acetate + Ammonium  (cytosol)
   Genes: LmjF26.2280

9. serotonin O-methyltransferase, EC 2.1.1.1
   Methane + Serotonin -> 5 Methoxytryptamine + H  (nucleus)
   Genes: LmjF23.1200 or LmjF12.1270

10. Tryptophanyl-tRNA synthetase, EC 6.1.1.2
   ATP + tRNA Trp HOX + L Tryptophan -> AMP + Diphosphate + L Tryptophanyl tRNA Trp  (cytosol)
   Genes: LmjF29.0060 or LmjF23.0300

11. Xanthurenic Acid N-Methyltransferase, EC 2.1.1.1
   Methane + Xanthurenate -> 8 Methoxykynurenate  (cytosol)
   Genes: LmjF12.1270 or LmjF23.1200

Subsystem: *Tryptophan Metabolism